MEK inhibitor II
Type: synthetic organic

Targets:
- mitogen-activated protein kinase kinase 1 [MAP2K1] (inhibitor, inhibition; pIC50 6.4; human; PMID 18077363)
- mitogen-activated protein kinase kinase kinase 8 [MAP3K8] (inhibitor, inhibition; pIC50 7.3; human; PMID 18077363)